Left side:
- a ganglioside Gal-(Fuc)-GA1 [α-D-galactosyl-(1→3)-[α-L-fucosyl-(1→2)]-β-D-galactosyl-(1→3)-N-acetyl-β-D-galactosaminyl-(1→4)-β-D-galactosyl-(1→4)-β-D-glucosyl-(1↔1')-ceramide]: CHEBI:142141; formula C42H70N2O32R2, charge 0; SMILES [1*][C@@H](O)[C@H](CO[C@@H]1O[C@H](CO)[C@@H](O[C@@H]2O[C@H](CO)[C@H](O[C@@H]3O[C@H](CO)[C@H](O)[C@H](O[C@@H]4O[C@H](CO)[C@H](O)[C@H](O[C@H]5O[C@H](CO)[C@H](O)[C@H](O)[C@H]5O)[C@H]4O[C@@H]4O[C@@H](C)[C@@H](O)[C@@H](O)[C@@H]4O)[C@H]3NC(C)=O)[C@H](O)[C@H]2O)[C@H](O)[C@H]1O)NC([2*])=O
- UDP-N-acetyl-alpha-D-galactosamine [UDP-N-acetyl-α-D-galactosamine(2−)]: CHEBI:67138; formula C17H25N3O17P2, charge -2; SMILES CC(=O)N[C@H]1[C@@H](OP(=O)([O-])OP(=O)([O-])OC[C@H]2O[C@@H](n3ccc(=O)[nH]c3=O)[C@H](O)[C@@H]2O)O[C@H](CO)[C@H](O)[C@@H]1O
Right side:
- a ganglioside GalNAcGal-(Fuc)-GA1 [N-acetyl-β-D-galactosaminyl-(1→3)-α-D-galactosyl-(1→3)-[α-L-fucosyl-(1→2)]-β-D-galactosyl-(1→3)-N-acetyl-β-D-galactosaminyl-(1→4)-β-D-galactosyl-(1→4)-β-D-glucosyl-(1↔1')-ceramide]: CHEBI:142147; formula C50H83N3O37R2, charge 0; SMILES [1*][C@@H](O)[C@H](CO[C@@H]1O[C@H](CO)[C@@H](O[C@@H]2O[C@H](CO)[C@H](O[C@@H]3O[C@H](CO)[C@H](O)[C@H](O[C@@H]4O[C@H](CO)[C@H](O)[C@H](O[C@H]5O[C@H](CO)[C@H](O)[C@H](O[C@@H]6O[C@H](CO)[C@H](O)[C@H](O)[C@H]6NC(C)=O)[C@H]5O)[C@H]4O[C@@H]4O[C@@H](C)[C@@H](O)[C@@H](O)[C@@H]4O)[C@H]3NC(C)=O)[C@H](O)[C@H]2O)[C@H](O)[C@H]1O)NC([2*])=O
- UDP [UDP(3−)]: CHEBI:58223; formula C9H11N2O12P2, charge -3; SMILES O=c1ccn([C@@H]2O[C@H](COP(=O)([O-])OP(=O)([O-])[O-])[C@@H](O)[C@H]2O)c(=O)[nH]1
- H(+) [hydron]: CHEBI:15378; formula H, charge 1; SMILES [H+]
Reaction SMILES (left to right): [1*][C@@H](O)[C@H](CO[C@@H]1O[C@H](CO)[C@@H](O[C@@H]2O[C@H](CO)[C@H](O[C@@H]3O[C@H](CO)[C@H](O)[C@H](O[C@@H]4O[C@H](CO)[C@H](O)[C@H](O[C@H]5O[C@H](CO)[C@H](O)[C@H](O)[C@H]5O)[C@H]4O[C@@H]4O[C@@H](C)[C@@H](O)[C@@H](O)[C@@H]4O)[C@H]3NC(C)=O)[C@H](O)[C@H]2O)[C@H](O)[C@H]1O)NC([2*])=O.CC(=O)N[C@H]1[C@@H](OP(=O)([O-])OP(=O)([O-])OC[C@H]2O[C@@H](N3C=CC(=O)NC3=O)[C@H](O)[C@@H]2O)O[C@H](CO)[C@H](O)[C@@H]1O>>[1*][C@@H](O)[C@H](CO[C@@H]1O[C@H](CO)[C@@H](O[C@@H]2O[C@H](CO)[C@H](O[C@@H]3O[C@H](CO)[C@H](O)[C@H](O[C@@H]4O[C@H](CO)[C@H](O)[C@H](O[C@H]5O[C@H](CO)[C@H](O)[C@H](O[C@@H]6O[C@H](CO)[C@H](O)[C@H](O)[C@H]6NC(C)=O)[C@H]5O)[C@H]4O[C@@H]4O[C@@H](C)[C@@H](O)[C@@H](O)[C@@H]4O)[C@H]3NC(C)=O)[C@H](O)[C@H]2O)[C@H](O)[C@H]1O)NC([2*])=O.O=C1C=CN([C@@H]2O[C@H](COP(=O)([O-])OP(=O)([O-])[O-])[C@@H](O)[C@H]2O)C(=O)N1.[H+]
Status: preliminary, chemically balanced.

These participants make up RHEA:79679: a ganglioside Gal-(Fuc)-GA1 + UDP-N-acetyl-alpha-D-galactosamine = a ganglioside GalNAcGal-(Fuc)-GA1 + UDP + H(+)
Comment: Both compounds have been experimentally shown but not their conversion. Based on the Beta-1,3 N-acetylgalactosaminyltransferase catalytic activity of enzymes such as B3GALNT1 (O75752) we infer this reaction takes place.
General form of 1 reaction(s):
- a ganglioside Gal-(Fuc)-GA1 (d18:1(4E)) + UDP-N-acetyl-alpha-D-galactosamine = a ganglioside GalNAcGal-(Fuc)-GA1 (d18:1(4E)) + UDP + H(+) (RHEA:79983)
